# DNMT1-associated protein complex

Organism: Homo sapiens
Source: CORUM
Cell line: HEK 293 cells
Purification: coimmunoprecipitation
Reference: PMID 21045206

This complex regulates DNMT1 protein stability through control of its ubiquitination.

Subunits (6):
- DNMT1 (DNA methyltransferase 1): DNA (cytosine-5)-methyltransferase 1
- HDAC1 (histone deacetylase 1): Histone deacetylase 1
- KAT5 (lysine acetyltransferase 5): Histone acetyltransferase KAT5
- PCNA (proliferating cell nuclear antigen): Proliferating cell nuclear antigen
- UHRF1 (ubiquitin like with PHD and ring finger domains 1): E3 ubiquitin-protein ligase UHRF1
- USP7 (ubiquitin specific peptidase 7): Ubiquitin carboxyl-terminal hydrolase 7

Functions: ubiquitin-dependent protein catabolic process; DNA-methyltransferase activity
Disease: HAUSP knockdown rendered colon cancer cells more sensitive to killing by HDAC inhibitors both in tissue culture and in tumor xenograft models. (PMID: 21045206)
Drugs: The two DNMT inhibitors azacitidine (5-Aza) and decitabine are hypomethylating agents (HMAs) currently approved for clinical use (PMID: 29301553). They are the most commonly used nucleoside agents in cancer. After cellular uptake, the first limiting step is the ATP-dependent phosphorylation of nucleosides to form monophosphorylated nucleotides. These monophosphorylated nucleotides are incorporated into DNA in the place of cytosine. Then, DNMTs recognize the azacytosine-guanine dinucleotide and catalyze the methylation reaction by forming a covalent bond with the cytosine ring. The covalent complex at C6 cannot be resolved through b-elimination, because of the presence of a nitrogen atom at position 5. Covalently trapped DNMTs are degraded, resulting in the depletion of cellular DNMTs (PMID: 34452630).
